ATP synthase subunit epsilon, mitochondrial (ATP15, YPL271W, UniProt P21306); also called ATPase subunit epsilon

Organism: Saccharomyces cerevisiae S288C
Location: Mitochondrion. Mitochondrion inner membrane
General function: Involved in hydrogen ion transporting ATP synthase acti
Specific function: Mitochondrial membrane ATP synthase (F(1)F(0) ATP synthase or Complex V) produces ATP from ADP in the presence of a proton gradient across the membrane which is generated by electron transport complexes of the respiratory chain. F-type ATPases consist of two structural domains, F(1) - containing the extramembraneous catalytic core, and F(0) - containing the membrane proton channel, linked together by a central stalk and a peripheral stalk. During catalysis, ATP synthesis in the catalytic domain of F(1) is coupled via a rotary mechanism of the central stalk subunits to proton translocation. Part of the complex F(1) domain and of the central stalk which is part of the complex rotary element. Rotation of the central stalk against the surrounding alpha(3)beta(3) subunits leads to hydrolysis of ATP in three separate catalytic sites on the beta subunits

Gene Ontology
Component: mitochondrial membrane part; mitochondrial proton-transporting ATP synthase complex, catalytic core F(1); cell part; membrane part
Function: cation transmembrane transporter activity; inorganic cation transmembrane transporter activity; proton-transporting ATPase activity, rotational mechanism; monovalent inorganic cation transmembrane transporter activity; hydrogen ion transporting ATP synthase activity, rotational mechanism; hydrogen ion transmembrane transporter activity; transporter activity; transmembrane transporter activity; substrate-specific transmembrane transporter activity; ion transmembrane transporter activity
Process: nitrogen compound metabolic process; cellular nitrogen compound metabolic process; nucleobase, nucleoside, nucleotide and nucleic acid metabolic process; nucleobase, nucleoside and nucleotide metabolic process; nucleoside phosphate metabolic process; nucleotide metabolic process; metabolic process; purine nucleotide metabolic process; purine nucleotide biosynthetic process; purine nucleoside triphosphate biosynthetic process; purine ribonucleoside triphosphate biosynthetic process; ATP biosynthetic process; ATP synthesis coupled proton transport

References
PMID 8416924, PMID 9169875, PMID 17322287, PMID 1985960, PMID 14562106, PMID 17761666